A mathematical model

Component Constants
  values: k_0 = 0.0001 flux, k_1 = 3.4 per second, k_2 = 4 per second, k_3 = 4.5 per second, k_4 = 1.2 per second, k_5 = 0.12 per second, k_6 = 14 per second, k_7 = 2 per second, k_8 = 10.5 flux, k_9 = 0.6 flux, k_10 = 3 flux, k_11 = 0.26 flux, C_PLC_T = 0.01 micromolar, K_D = 0.01 micromolar, K_P = 0.004 micromolar, K_R = 0.2 micromolar, K_G = 0.025 micromolar, K_S = 0.025 micromolar, K_ER = 0.075 micromolar, K_C1 = 1 micromolar, K_C2 = 2 micromolar, beta = 0.05, lambda = 0.001, rho = 0.2, n = 4, m = 2, w = 3
Component R_values
  R_APLC = APLC / (K_P + APLC)
  R_PKC = DG / (K_D + DG) * C_cyt / (K_R + C_cyt)
  R_G = G^n / (K_G^n + G^n)
  R_DG = DG^m / (K_D^m + DG^m)
  R_IP_3 = IP_3^3 / (K_S^3 + IP_3^3)
  R_Cyt1 = C_cyt / (K_C1 + C_cyt)
  R_Cyt2 = C_cyt / (K_C2 + C_cyt)
  R_ER = C_ER^w / (K_ER^w + C_ER^w)
Component G_GTP
  values: G = 0.001 micromolar
  d(G)/dtime = k_0 + k_1 * G - k_2 * R_APLC * G - k_3 * R_PKC * G
Component APLC
  values: APLC = 0.001 micromolar
  PLC = C_PLC_T - APLC
  d(APLC)/dtime = k_4 * R_G * R_DG * PLC - k_5 * APLC
Component IP_3
  values: IP_3 = 0.001 micromolar
  d(IP_3)/dtime = k_6 * APLC - k_7 * IP_3
Component DG
  DG = IP_3
Component C_cyt
  values: C_cyt = 0.2 micromolar
  d(C_cyt)/dtime = beta * (rho * (k_8 * R_IP_3 * R_ER - k_9 * R_Cyt1) - k_10 * R_Cyt2 + k_11)
Component C_ER
  values: C_ER = 1 micromolar
  d(C_ER)/dtime = lambda * ((-k_8) * R_IP_3 * R_ER + k_9 * R_Cyt1)

This is Model Status (CellML model, repository ModelEngineering/ExplorerSB).

Publication: PMID 17188305

This CellML model runs in both OpenCell and COR to reproduce the published results. The units have been checked and they are consistent.
ABSTRACT: A quantitative kinetic model is proposed to simulate the ATP-induced intracellular Ca(2+) oscillations. The quantitative effect of ATP concentration upon the oscillations was successfully simulated. Our simulation results support previous experimental explanations that the Ca(2+) oscillations are mainly due to interaction of Ca(2+) release from the endoplasmic reticulum (ER) and the ATP-dependent Ca(2+) pump back into the ER, and the oscillations are prolonged by extracellular Ca(2+) entry that maintains the constant Ca(2+) supplies to its intracellular stores. The model is also able to simulate the sudden disappearance phenomenon of the Ca(2+) oscillations observed in some cell types by taking into account of the biphasic characteristic of the Ca(2+) release from the endoplasmic reticulum (ER). Moreover, the model simulation results for the Ca(2+) oscillations characteristics such as duration, peak [Ca(2+)](cyt), and average interval, etc., lead to prediction of some possible factors responsible for the variations of Ca(2+) oscillations in different types of cells.
The original paper is cited below:
A quantitative kinetic model for ATP-induced intracellular Ca2+ oscillations. J. Wang, X. Huang and W. Huang, 2006, Journal of Theoretical Biology, 245, 510-519. PubMed ID: 17188305